Relations of Homo sapiens AARS1 in HumanCyc, through Pathway Commons
The pairs below are inferred automatically from reactions and complexes. Any citations are for those, not for the pair itself.

AARS1 catalyses a step that follows the step catalysed by AGXT [PMID 6783036]; AGXT2; GPT [PMID 1931970, 7654687, 9119391, 11863375, 16906134]; GPT2 [PMID 11863375]; KYNU [PMID 7654687, 9180257, 16906134]; MOCOS [PMID 7654687, 11302742, 16906134]; NFS1 [PMID 7654687, 16906134, 18650437]; SCLY [PMID 1483038, 7654687, 16906134, 20164179]; SLC1A4 [PMID 11824937]; SLC36A1 [PMID 12809675]; SLC38A5; SLC6A18 [PMID 19478081].
AARS1 catalyses a step that precedes the step catalysed by AK1; AK2 [PMID 5484814, 6182143, 7654687, 16906134]; AK3; AK4; AK5 [PMID 10215863]; AK7; AK8; AMPD1 [PMID 1429593, 7654687, 9857047, 16906134]; AMPD2 [PMID 1429593, 7646062, 7654687, 9857047, 15646034, 16906134]; AMPD3 [PMID 1429593, 7654687, 9857047, 16906134]; NT5C1A [PMID 8967393, 11133996]; NT5C1B [PMID 7654687, 11690631, 12750059, 16906134]; NT5C2; NT5C3A; NT5E.